Network: Shigella IcsB to ITGA/B-RhoGEF-RhoA signaling pathway
KEGG network element N01075, Homo sapiens
Type: Pathogen

[Definition]
IcsB -| RHOA

[Steps]
(1) IcsB (icsB) inhibits RHOA.

[Perturbants]
- K13790 (IcsB)  icsB; virulence protein IcsB

[Genes]
- RHOA; ras homolog family member A (GeneID 387)

[Network maps]
- Shigella (nt06182)

[Pathways]
- Shigellosis (hsa05131)

[Diseases]
- Shigellosis (H00299)

[References]
- Liu W et al. N(epsilon)-fatty acylation of multiple membrane-associated proteins by Shigella IcsB effector to modulate host function. Nat Microbiol 3:996-1009 (2018) PMID:30061757
